PGR (progesterone receptor) (part 1 of 2)
Homo sapiens, CollecTRI2

Regulator class: DNA-binding transcription factor
Content: signed links from curated resources and from text mining of abstracts (ExTRI2); counts in brackets are statements of an increase or a decrease

Activated targets (245):
- ABCB1: ExTRI2, NTNU Curated; PMID 17131043, 9260924, 8096515
- ABCC11: ExTRI2; PMID 22332017
- ABCG2: ExTRI2, TRRUST, NTNU Curated (5 up, 9 down); PMID 22348324, 18042733, 18991020, 23988382, 16352672, 18692485, 23262099, 32077332
- ACE2 (angiotensin converting enzyme 2): ExTRI2; PMID 34538460
- ACTA1: ExTRI2; PMID 25833156
- ACTR1A: ExTRI2; PMID 22457812
- ADAM12: ExTRI2; PMID 19841944
- ADAMTS1: ExTRI2, NTNU Curated (15 up, 2 down); PMID 15256533, 33316053, 37520702, 12907688, 14668204, 23836924, 10781075, 25150622 and 6 more
- ADCYAP1: ExTRI2, GEREDB (4 up, 0 down); PMID 10537148, 11027674, 10694271
- AGTR2: ExTRI2; PMID 24916968
- AKT1: ExTRI2 (2 up, 0 down); PMID 18425577, 24859236
- ANO1: ExTRI2; PMID 30328351, 30813939, 25961581
- APOA1: ExTRI2; PMID 19726735
- AREG: ExTRI2 (3 up, 0 down); PMID 23029355, 16543407, 23705924, 23136296
- ATP11A: ExTRI2; PMID 35732928
- ATP1B1 (ATPase Na+/K+ transporting subunit beta 1): ExTRI2, TRRUST; PMID 22330642, 23534996
- ATP2C2: ExTRI2; PMID 35063802
- BAK1: ExTRI2; PMID 11727956
- BAP1: ExTRI2; PMID 34591877
- BCL2L1: ExTRI2, TFactS, NTNU Curated (4 up, 0 down); PMID 21184768, 23640331, 26474308, 11727956, 26340407
- BDNF: ExTRI2; PMID 22778217
- BMP2: ExTRI2; PMID 25897495
- BRCA1: ExTRI2; PMID 22270937, 29286222
- C1QBP: ExTRI2; PMID 25573962
- CABLES1: ExTRI2 (2 up, 0 down); PMID 15662117
- CALCA: NTNU Curated; PMID 9724048
- CASP1: ExTRI2; PMID 36859733
- CBX7: ExTRI2; PMID 35732928
- CCHCR1: ExTRI2; PMID 3753797
- CCL20 (C-C motif chemokine ligand 20): ExTRI2 (3 up, 0 down); PMID 28482330
- CCN5: ExTRI2; PMID 12659671
- CCND1 (cyclin D1): ExTRI2, TRRUST, NTNU Curated, DoRothEA_A (12 up, 7 down); PMID 22542550, 22892083, 15282324, 20479568, 22396492, 23888956, 9627269, 34865992 and 14 more
- CCND3: ExTRI2 (3 up, 0 down); PMID 27511308, 25897495, 15770521
- CCT6A: NTNU Curated; PMID 23644154
- CD44: ExTRI2 (3 up, 0 down); PMID 28744156, 28579829, 14519645
- CDC20 (cell division cycle 20): ExTRI2; PMID 36859733
- CDK1 (cyclin dependent kinase 1): ExTRI2 (2 up, 0 down); PMID 17609436, 36084551, 15770521
- CDK2: ExTRI2; PMID 26859414, 15770521
- CDK20: ExTRI2; PMID 15687686
- CDK4: ExTRI2; PMID 15770521
- CDKN1A: ExTRI2, NTNU Curated (17 up, 1 down); PMID 17015480, 18202149, 21184768, 23178160, 23574718, 23888956, 17609436, 21138753 and 10 more
- CDKN1B: ExTRI2, NTNU Curated (5 up, 1 down); PMID 17015480, 15817149, 24479887, 10547073, 24859236
- CDKN2A: ExTRI2 (2 up, 0 down); PMID 31603125, 15770521
- CDKN2B: ExTRI2; PMID 26577046
- CITED1: ExTRI2; PMID 19726735
- CRABP2: ExTRI2, GEREDB (2 up, 0 down); PMID 20702525
- CRY2: ExTRI2; PMID 29958276
- CSN2: ExTRI2, NTNU Curated (5 up, 10 down); PMID 16973758, 10418993, 10732325, 21527503
- CSPG4 (chondroitin sulfate proteoglycan 4): ExTRI2; PMID 32295179
- CTSD: ExTRI2 (4 up, 0 down); PMID 24469035, 1958526, 36187129, 27641443
- CTSL: ExTRI2 (3 up, 0 down); PMID 23836924, 25150622, 10781075, 22281037
- CXCR4: ExTRI2 (2 up, 0 down); PMID 28595291, 19830694, 37552060
- CYP24A1: ExTRI2 (2 up, 0 down); PMID 29382742
- DCTN6: ExTRI2 (5 up, 1 down); PMID 23888956, 24401087, 30145226, 17192405, 23996077, 25220500, 26609221, 15770521
- DSCAM-AS1: ExTRI2; PMID 36578092
- DUSP1 (dual specificity phosphatase 1): ExTRI2, TRRUST, NTNU Curated (8 up, 0 down); PMID 22020934, 30118888
- E2F1: ExTRI2, TRRUST, GEREDB, NTNU Curated (6 up, 0 down); PMID 20123965
- EDN1: ExTRI2; PMID 19726735
- EDN2: ExTRI2 (2 up, 1 down); PMID 33316053, 23836924, 37520702, 18516093, 16887885
- EFNB2: ExTRI2; PMID 28454369
- EGFR (epidermal growth factor receptor): ExTRI2, TRRUST, GEREDB, NTNU Curated (3 up, 2 down); PMID 22542550, 17074804, 16449295, 3000583, 21463255, 16145046, 16273272
- EPHB4: ExTRI2; PMID 28454369
- ERBB3: ExTRI2; PMID 11106235
- EREG: ExTRI2 (2 up, 1 down); PMID 16543407, 23136296, 32485679, 12846413
- F2R: ExTRI2; PMID 22593082
- F3: ExTRI2 (4 up, 0 down); PMID 33794911, 24853881, 11041230, 14667977
- FADS3: ExTRI2; PMID 30400035
- FASN: ExTRI2 (3 up, 0 down); PMID 17044016, 15870863, 27246982, 33335078
- FGF2: ExTRI2; PMID 8169558
- FGFR2: ExTRI2 (2 up, 1 down); PMID 12944911, 32971804
- FKBP5: ExTRI2, TFactS, NTNU Curated (6 up, 0 down); PMID 19036901, 22891251, 25220500
- FN1: ExTRI2, NTNU Curated (3 up, 1 down); PMID 14611684, 14645109, 10919267
- FOLR1: GEREDB, NTNU Curated (4 up, 0 down); PMID 17192405
- FOXO1: ExTRI2 (3 up, 1 down); PMID 23888956, 28096479, 18096667, 6554919, 30597041, 30452456, 6553199, 23574718 and 1 more
- FSHB: ExTRI2, GEREDB, NTNU Curated (5 up, 0 down); PMID 19357364, 22294749, 9510069, 10503714
- GALNT7: ExTRI2; PMID 37947928
- GCA: ExTRI2; PMID 16210344
- GFAP: ExTRI2, GEREDB (2 up, 0 down); PMID 16581042, 2201025
- GGH: ExTRI2 (2 up, 0 down); PMID 15772906
- GH1: ExTRI2, GEREDB; PMID 7113584, 15046957
- GPX4: ExTRI2; PMID 17516241
- GSTM1: ExTRI2; PMID 18692819
- GSTM2: GEREDB; PMID 18692819
- HAND2: ExTRI2 (2 up, 0 down); PMID 34935393, 30852242, 37664846, 27022677, 28239613, 29736565, 25897495
- HBG1: ExTRI2; PMID 19220418
- HDAC6: ExTRI2; PMID 15501975
- HGF: ExTRI2; PMID 19197808
- HIF1A: ExTRI2 (5 up, 1 down); PMID 25656679, 28736153, 32102520, 32707933, 19325003, 19830694
- HLA-E: ExTRI2; PMID 19239424
- HLTF: ExTRI2, TRRUST, GEREDB, NTNU Curated, DoRothEA_A (5 up, 0 down); PMID 12890680, 18174357
- HOXA10: ExTRI2 (3 up, 0 down); PMID 27511308, 11977981, 31595043
- HPGD: ExTRI2, NTNU Curated (3 up, 1 down); PMID 10650939, 23506845, 12788907, 10343931
- HRK (harakiri, BCL2 interacting protein): ExTRI2; PMID 11727956
- HSD17B2: ExTRI2, TFactS (3 up, 0 down); PMID 20108182, 1958511, 2730078
- HSD3B1: ExTRI2; PMID 10732325
- HSP90B2P: ExTRI2; PMID 1312348
- HSPB8: ExTRI2; PMID 24606123
- IFI27: ExTRI2; PMID 27233474
- IGF1: ExTRI2 (4 up, 0 down); PMID 34022815, 12396561, 16613890, 10575321
- IGFBP1: ExTRI2, TRRUST, TFactS, NTNU Curated, DoRothEA_A (11 up, 7 down); PMID 11117526, 15987820, 10459849, 12489992, 9178756, 12397212, 17609436, 38182066 and 4 more
- IGFBP2: ExTRI2; PMID 1719019
- IGFBP3: ExTRI2; PMID 15809018
- IGFBP5: ExTRI2, NTNU Curated (3 up, 0 down); PMID 10473602
- IHH: ExTRI2, TFactS, NTNU Curated (3 up, 1 down); PMID 22155565, 17067792, 11977981, 18239353, 18636275
- IL13RA2: ExTRI2; PMID 32558878
- IL1B (interleukin 1 beta): ExTRI2 (2 up, 0 down); PMID 26369614, 35333355
- IL37: ExTRI2; PMID 34024810
- IL4: ExTRI2; PMID 27272837
- IL6: ExTRI2 (2 up, 1 down); PMID 23747964, 33316053, 23669656, 26369614
- IRS1: ExTRI2, NTNU Curated; PMID 14534541, 19706513, 38036546
- IRS2: ExTRI2, TRRUST, GEREDB, NTNU Curated (6 up, 0 down); PMID 14534541, 10077005, 18819936, 31748790, 35816477
- JAK2: ExTRI2; PMID 33290964
- KISS1: ExTRI2 (4 up, 2 down); PMID 28384629, 27441639, 34379733, 26076042, 10554505
- KLF15: ExTRI2; PMID 26721398, 26378916
- KLF4: ExTRI2 (5 up, 0 down); PMID 20479568, 22751119, 33728745
- KLF5: ExTRI2, TFactS, NTNU Curated (6 up, 0 down); PMID 21566082
- KLK4: ExTRI2, TRRUST, SIGNOR, NTNU Curated (6 up, 0 down); PMID 19147544, 29249975, 7810074
- KRT5: ExTRI2; PMID 28692043, 16266999
- LCP1: ExTRI2, GEREDB; PMID 8055865, 8012965
- LGALS1: ExTRI2 (3 up, 0 down); PMID 22416080, 30803068, 9291476
- LIF: ExTRI2, NTNU Curated (2 up, 0 down); PMID 9497103, 9255723
- LPL (lipoprotein lipase): ExTRI2; PMID 1327133
- LRP2: ExTRI2 (2 up, 0 down); PMID 24140060
- MAPK9: ExTRI2; PMID 30118888
- MBP: GEREDB; PMID 12887683
- MCPH1: ExTRI2; PMID 20632086
- ME1: ExTRI2; PMID 31944402
- MIAT: ExTRI2; PMID 29345338
- MIR145: ExTRI2; PMID 28203552
- MIR200A: ExTRI2; PMID 29217458
- MIR222: ExTRI2; PMID 29679553
- MIR373: ExTRI2; PMID 29679553
- MMP10: ExTRI2; PMID 22435466, 22116802
- MMP19: ExTRI2; PMID 15286033
- MMP9: ExTRI2; PMID 37153033
- MSN: ExTRI2; PMID 18308736
- MSX2: ExTRI2 (4 up, 1 down); PMID 22457812, 15945508
- MTOR: ExTRI2; PMID 18425577
- MTUS1: ExTRI2; PMID 29642667
- MYC: ExTRI2, TRRUST, TFactS, NTNU Curated, DoRothEA_A (8 up, 3 down); PMID 22892083, 8701093, 22396492, 9305935, 9408078, 10651641, 36187129, 25363551 and 8 more
- NALCN: ExTRI2 (2 up, 0 down); PMID 7209476
- NCOA2: ExTRI2 (2 up, 0 down); PMID 24905738, 29535146
- NCOR1: ExTRI2; PMID 16019133
- NDP: ExTRI2; PMID 1851051
- NET1: ExTRI2; PMID 24897521
- NFE2L2: ExTRI2; PMID 28777872
- NFKBIA: ExTRI2, NTNU Curated (4 up, 0 down); PMID 12361720, 26369614
- NKX6-1: ExTRI2; PMID 32295179
- NLRP3: ExTRI2; PMID 36902278
- NPL: ExTRI2 (2 up, 0 down); PMID 23741500
- NR3C1: ExTRI2 (2 up, 1 down); PMID 9731702, 37999919, 6553416
- NR3C2: ExTRI2, GEREDB; PMID 7649087, 31327274
- NR4A1: ExTRI2; PMID 34773204
- NRCAM: ExTRI2; PMID 35388173
- NRG1: ExTRI2; PMID 18049715
- NT5E: ExTRI2; PMID 34502315
- NUCB2 (nucleobindin 2): ExTRI2; PMID 36012443
- OPRK1: ExTRI2 (2 up, 0 down); PMID 21849544
- OPRM1 (opioid receptor mu 1): ExTRI2 (2 up, 0 down); PMID 21849544
- PAEP: ExTRI2, TFactS, NTNU Curated (3 up, 0 down); PMID 12529418, 16622300, 11369448, 9814484, 11299967, 1711825
- PAK1: ExTRI2; PMID 29274909
- PAPPA: ExTRI2, GEREDB (2 up, 0 down); PMID 2481855, 24817938
- PCNA: ExTRI2; PMID 25897495
- PCSK5: ExTRI2; PMID 15522936
- PDCD4: ExTRI2 (2 up, 0 down); PMID 32632815, 7208765
- PDGFA: ExTRI2; PMID 28415580
- PDGFB: ExTRI2; PMID 28415580
- PDGFRA: ExTRI2; PMID 28415580
- PER2: ExTRI2; PMID 29958276
- PFKFB3: ExTRI2, NTNU Curated (4 up, 0 down); PMID 22115192, 32140960
- PGRMC1 (progesterone receptor membrane component 1): ExTRI2 (2 up, 0 down); PMID 31749125, 27309940
- PIBF1: ExTRI2, GEREDB (2 up, 0 down); PMID 12171323, 27717886, 27728856, 25218441, 31262857
- PIK3IP1: ExTRI2; PMID 29289536
- PLD1: ExTRI2, TRRUST, NTNU Curated; PMID 21284604
- PLIN2: ExTRI2, NTNU Curated (2 up, 0 down); PMID 22272226, 31504629
- PLK2: ExTRI2; PMID 22870256
- PLP1: ExTRI2; PMID 24680886
- PLPP2: ExTRI2; PMID 35966578
- PLPPR4: ExTRI2; PMID 9092801
- PMP22: ExTRI2 (3 up, 0 down); PMID 14608378, 16775377, 16969156
- PPARG (peroxisome proliferator activated receptor gamma): ExTRI2 (2 up, 0 down); PMID 18172011, 27226602, 25150622
- PPP1R3C (protein phosphatase 1 regulatory subunit 3C): ExTRI2 (2 up, 0 down); PMID 28323945
- PPP3CA: ExTRI2; PMID 12374462, 24859236
- PRDM9: ExTRI2; PMID 24785241
- PRKG1: ExTRI2; PMID 16210344
- PRKG2: ExTRI2 (4 up, 0 down); PMID 16887885, 16210344, 23836924, 31509448
- PRL: ExTRI2, GEREDB, NTNU Curated (10 up, 5 down); PMID 7113584, 10499541, 8015553, 12397212, 17609436, 25856298, 9158065, 16781141 and 9 more
- PTGS1 (prostaglandin-endoperoxide synthase 1): ExTRI2; PMID 15734756
- PTP4A2: ExTRI2; PMID 23568563
- PTPN11: ExTRI2 (2 up, 0 down); PMID 37786383
- RAB25 (RAB25, member RAS oncogene family): ExTRI2; PMID 22644676
- RBM38: ExTRI2; PMID 27346399
- REN: ExTRI2; PMID 9858773
- RUNX1: ExTRI2; PMID 16675540
- S100G: ExTRI2, GEREDB (3 up, 0 down); PMID 19654335, 15329476, 8425470, 22027501, 15509668
- SCD: ExTRI2 (2 up, 0 down); PMID 10554700
- SCGB1A1: ExTRI2 (2 up, 0 down); PMID 3816760, 3041228, 17427959, 1284526, 14735466, 224866, 11193782
- SEC14L2: ExTRI2; PMID 26664297
- SERPINB5: ExTRI2, NTNU Curated (3 up, 1 down); PMID 2005127, 23115015, 23675265
- SFRP4: ExTRI2; PMID 28637297
- SGK1: ExTRI2, NTNU Curated (2 up, 1 down); PMID 18321550, 20861224, 30337371
- SHARPIN: ExTRI2; PMID 25992689
- SKA3 (spindle and kinetochore associated complex subunit 3): ExTRI2; PMID 34993016
- SLC5A1: ExTRI2, GEREDB (2 up, 0 down); PMID 18753604
- SLC5A5: ExTRI2; PMID 19956522
- SLPI: ExTRI2, NTNU Curated (3 up, 0 down); PMID 16384861, 14521952
- SNAP25: ExTRI2, GEREDB (2 up, 0 down); PMID 17595323
- SNHG6: ExTRI2; PMID 30826970
- SNHG7: ExTRI2; PMID 37060825
- SOX17: ExTRI2; PMID 22638070, 30356064, 33811904, 30813939
- SOX2: ExTRI2; PMID 37506598
- SOX9: ExTRI2; PMID 32295179
- SRA1: ExTRI2; PMID 10485452
- SRC: ExTRI2 (8 up, 0 down); PMID 33841333, 27233474, 11545730, 18321550, 17261755
- STAR: ExTRI2; PMID 12604660
- STAT5A: ExTRI2, GEREDB; PMID 10732325, 28342866
- STRA6: ExTRI2, GEREDB (2 up, 0 down); PMID 20702525
- SULT1E1: ExTRI2; PMID 6928401, 16857224
- SUZ12: ExTRI2; PMID 33634878
- TAS2R64P: ExTRI2 (2 up, 0 down); PMID 7926273, 2334125
- TGFA: ExTRI2; PMID 17173941, 8508397
- TGFB3 (transforming growth factor beta 3): ExTRI2 (2 up, 0 down); PMID 26703884, 16613890
- TH: ExTRI2, NTNU Curated; PMID 21815951, 21740945, 16413068, 1351839
- THRA: ExTRI2; PMID 26476797
- TIMP1: ExTRI2; PMID 23205744
- TIMP3: ExTRI2, GEREDB (2 up, 0 down); PMID 19389837
- TMEM26: ExTRI2; PMID 27224909
- TNF (tumor necrosis factor): ExTRI2; PMID 9627269, 26369614
- TNFSF11: ExTRI2, NTNU Curated (9 up, 2 down); PMID 24014651, 23616122, 30538295, 35854046, 37344459, 29741640, 29101208, 25603931 and 3 more
- TNS1: ExTRI2; PMID 35732928
- TRIP6 (thyroid hormone receptor interactor 6): ExTRI2; PMID 36833223
- TTC9: ExTRI2; PMID 16678794
- TTR: ExTRI2 (3 up, 0 down); PMID 20188365, 20535645
- USP1 (ubiquitin specific peptidase 1): ExTRI2; PMID 36859733
- USP22: ExTRI2; PMID 33994359
- VCAN: ExTRI2; PMID 15836955, 12586779
- VDR: ExTRI2, GEREDB; PMID 12174912, 25548222
- VEGFA: ExTRI2, TRRUST, TFactS, GEREDB, NTNU Curated, DoRothEA_A (13 up, 5 down); PMID 22542550, 15860260, 12568850, 9458078, 14662796, 32763717, 33916643, 37520702 and 11 more
- WNT1: ExTRI2, NTNU Curated; PMID 23921636, 17074804
- WNT4: ExTRI2 (2 up, 0 down); PMID 17609436, 28911214, 26241069, 25603931
- YAP1: ExTRI2; PMID 33047378
- ZBTB16: ExTRI2; PMID 29186366, 27035670, 34935393, 37999919
- ZEB1: ExTRI2, NTNU Curated (3 up, 1 down); PMID 21079000, 32153739, 31708868
- ZFHX3: ExTRI2, NTNU Curated (4 up, 0 down); PMID 23159610
- ZNF703: ExTRI2; PMID 23991038

Repressed targets (164):
- EDN3: ExTRI2; PMID 24916968
